21-Phosphorifampicin
KEGG compound C21808

Properties:
- Formula: C43H59N4O15P
- Exact mass: 902.3715
- Mol weight: 902.92

Reactions:
- ATP + Rifampicin + H2O <=> AMP + 21-Phosphorifampicin + Orthophosphate (R11964, EC 2.7.9.6)
